SERPINA10 (Homo sapiens): relations recorded in Comparative Toxicogenomics Database

SERPINA10 is affected by 17beta-estradiol [PMID 20106945]; 2,2',4,4'-Tetrabromodiphenyl ether [PMID 31675489]; 2,4,6-tribromophenol [PMID 31675489]; 2,4-dibromophenyl 2,4,6-tribromophenyl ether [PMID 31675489]; N(alpha)-methyl-L-tryptophan [PMID 31054353]; N-Nitrosopyrrolidine [PMID 32234424]; O-methyleugenol [PMID 32234424]; aflatoxin B1 [PMID 20106945, 27153756]; amiodarone [PMID 19774075]; atrazine [PMID 22378314]; benzo[a]pyrene [PMID 27901495, 30157460, 32234424]; benzo[e]pyrene [PMID 30157460]; bis(2-ethylhexyl) phthalate [PMID 31163220]; bisphenol A [PMID 31675489]; butanal [PMID 26079696]; copper(II) sulfate [PMID 19549813]; cyclosporin A [PMID 20106945, 25562108]; decabromodiphenyl ether [PMID 31675489]; hydrogen peroxide [PMID 20044591]; lead(0) [PMID 19921347]; methapyrilene [PMID 30157460]; paracetamol [PMID 21420995, 29067470]; perfluorononanoic acid [PMID 32588087]; propanal [PMID 26079696]; quercetin [PMID 21632981].
SERPINA10 is affected by silicon dioxide [PMID 25895662]; sodium arsenite [PMID 25270620, 29301061, 37682722]; urethane [PMID 28818685]; valproic acid [PMID 29154799].